Reaction: O-[S-(3R-hydroxydocosanoylpantetheine)-4'-phosphoryl]-L-serine residue = O-[S-(2E-docosenoylpantetheine)-4'-phosphoryl]-L-serine residue + H2O
Mass and charge balanced.

The same reaction in each source database:
- MetaCyc: a (3R)-3-hydroxydocosanoyl-[acp] => a (2E)-docos-2-enoyl-[acp] + H2O
- ModelSEED: R-3-hydroxybehenoyl-ACPs = H2O + a trans-docos-2-enoyl-[acp]

Names: 3-hydroxybehenoyl-[acyl-carrier protein] dehydratase; RXN1G-363.c
EC numbers: 4.2.1.M1
Source identifiers: MetaCyc RXN1G-363, ModelSEED rxn26634
MetaNetX MNXR123550
